Organism: Haemophilus influenzae (strain PittEE)

Sub-pathway: CO(2) and NH(3) from urea (urease route)
Step 1 of 1: Urease subunit gamma, gene ureA (CGSHiEE_00285), UniProt A5U9V4, EC 3.5.1.5
  urea + 2 H2O + H(+) = hydrogencarbonate + 2 NH4(+) [RHEA:20557]
  Location: Cytoplasm
  Evidence for the pathway: by sequence model
Step 1 of 1: Urease subunit beta, gene ureB (CGSHiEE_00290), UniProt A5U9V5, EC 3.5.1.5
  urea + 2 H2O + H(+) = hydrogencarbonate + 2 NH4(+) [RHEA:20557]
  Location: Cytoplasm
  Evidence for the pathway: by sequence model
Step 1 of 1: Urease subunit alpha, gene ureC (CGSHiEE_00295), UniProt A5U9V6, EC 3.5.1.5
  urea + 2 H2O + H(+) = hydrogencarbonate + 2 NH4(+) [RHEA:20557]
  Cofactors: Ni cation
  Location: Cytoplasm
  Evidence for the pathway: by sequence model

Pathway: urea degradation (nitrogen metabolism) in Haemophilus influenzae (strain PittEE).
